Nitrate reduction (denitrification) in Paracoccus denitrificans

Class: Nitrogen metabolism

Sub-pathway: dinitrogen from nitrate
Step 4 of 4: Nitrous-oxide reductase, gene nosZ, UniProt Q51705, EC 1.7.2.4
  N2 + 2 Fe(III)-[cytochrome c] + H2O = nitrous oxide + 2 Fe(II)-[cytochrome c] + 2 H(+) [RHEA:43108]
  Cofactors: binuclear copper center (CuA), [4Cu-S] cluster, Ca(2+)
  Location: Periplasm
  Function: Nitrous-oxide reductase is part of a bacterial respiratory system which is activated under anaerobic conditions in the presence of nitrate or nitrous oxide.
